Reaction: Phosphatidate (MNXM1107826) + CoA (MNXM727276) = a 1-acyl-sn-glycero-3-phosphate (MNXM728506) + Acyl-CoA (MNXM729259)
Not balanced or not checked.

The same reaction in each source database:
- KEGG: Phosphatidate + CoA <=> 1-Acyl-sn-glycerol 3-phosphate + Acyl-CoA

Names: acyl-CoA:1-acyl-sn-glycerol-3-phosphate 2-O-acyltransferase; 1-acylglycerol-3-phosphate O-acyltransferase
EC numbers: 2.3.1.51 (1-acylglycerol-3-phosphate O-acyltransferase)
Source identifiers: KEGG R02241
MetaNetX MNXR147577
